Pathway: dimethylallyl diphosphate biosynthesis
Organism: Escherichia coli (strain SMS-3-5 / SECEC)

Class: Isoprenoid biosynthesis

Sub-pathway: dimethylallyl diphosphate from (2E)-4-hydroxy-3-methylbutenyl diphosphate
Step 1 of 1: 4-hydroxy-3-methylbut-2-enyl diphosphate reductase, gene ispH (EcSMS35_0027), UniProt B1LFV9, EC 1.17.7.4
  isopentenyl diphosphate + 2 oxidized [2Fe-2S]-[ferredoxin] + H2O = (2E)-4-hydroxy-3-methylbut-2-enyl diphosphate + 2 reduced [2Fe-2S]-[ferredoxin] + 2 H(+) [RHEA:24488]
  dimethylallyl diphosphate + 2 oxidized [2Fe-2S]-[ferredoxin] + H2O = (2E)-4-hydroxy-3-methylbut-2-enyl diphosphate + 2 reduced [2Fe-2S]-[ferredoxin] + 2 H(+) [RHEA:24825]
  Cofactors: [4Fe-4S] cluster
  Evidence for the pathway: by sequence model

Sub-pathway: dimethylallyl diphosphate from isopentenyl diphosphate
Step 1 of 1: Isopentenyl-diphosphate Delta-isomerase, gene idi (EcSMS35_3022), UniProt B1LR71, EC 5.3.3.2
  isopentenyl diphosphate = dimethylallyl diphosphate [RHEA:23284]
  Cofactors: Mg(2+), Mn(2+)
  Location: Cytoplasm
  Evidence for the pathway: by sequence model
